Organisms with evidence: Synechococcus elongatus PCC 7942 = FACHB-805, Ascaris suum, Mycoplasmoides pneumoniae M129, Homo sapiens, Escherichia coli str. K-12 substr. MG1655, Fructilactobacillus sanfranciscensis, Clostridium acetobutylicum, Paracoccus denitrificans, Roseovarius nubinhibens ISM, Chlamydomonas reinhardtii, Thermotoga maritima, Salmonella enterica subsp. enterica serovar Typhimurium str. LT2, Clostridium kluyveri, Methanosarcina thermophila, Acetoanaerobium sticklandii, Clostridium acetobutylicum ATCC 824, Bifidobacterium longum, Rattus norvegicus, Streptococcus mutans, Lacticaseibacillus casei
Source: MetaCyc

Reactions in order:
1. pyruvate + coenzyme A + NAD+ => acetyl-CoA + CO2 + NADH (EC 1.2.1.104)
   enzyme: pyruvate dehydrogenase [Synechococcus elongatus], encoded by pdhB (Q31RZ4) + pdhA (Q31LU5) + pdhC (Q31PC1) + pdhD (Q31NZ1)
   enzyme: pyruvate dehydrogenase, gene not recorded (protein pyruvate dehydrogenase component E1β subunit + pyruvate dehydrogenase component E1α subunit + pyruvate dehydrogenase dihydrolipoamide acetyltransferase component + pyruvate dehydrogenase dihydrolipoamide dehydrogenase component + pyruvate dehydrogenase dihydrolipoamide dehydrogenase binding protein)
   enzyme: pyruvate dehydrogenase [Ascaris suum], encoded by DLD (Q9XLX6) + AF123459 (Q9XYS5) + DLAT (F1KT84) + PDHA1 (P26267) + PDHB (P26269)
   enzyme: pyruvate dehydrogenase [Mycoplasma pneumoniae], encoded by pdhB (MPN_392) + pdhA (MPN_393) + pdhC (MPN_391) + pdhD (MPN_390)
   enzyme: pyruvate dehydrogenase [Homo sapiens], encoded by PDHA1 (P08559) + PDHB (P11177) + DLAT (P10515) + PDHX (O00330) + DLD (P09622); located in mitochondrion
   enzyme: pyruvate dehydrogenase, gene not recorded (protein pyruvate dehydrogenase + dihydrolipoyl transacetylase + dihydrolipoyl dehydrogenase); cofactors: Mg2+; activated by palmitate; inhibited by oleate, NADH, acetyl-CoA
   enzyme: pyruvate dehydrogenase [Escherichia coli], encoded by lpd (b0116) + aceE (b0114); cofactors: thiamine diphosphate, FAD, Mg2+; located in inner membrane (sensu Gram-negative Bacteria), cytosol
   enzyme: pyruvate dehydrogenase [Escherichia coli], encoded by aceF
2. phosphate + acetyl-CoA <=> acetyl phosphate + coenzyme A (EC 2.3.1.8)
   enzyme: phosphotransacetylase [Lactobacillus sanfranciscensis], encoded by pta (Q9F1X6)
   enzyme: phosphotransacetylase [Clostridium acetobutylicum], encoded by pta (CA_C1742); activated by K+, ammonium; inhibited by Na+
   enzyme: phosphate acetyltransferase [Escherichia coli], encoded by pta (b2297); activated by phosphoenolpyruvate, pyruvate; inhibited by NADH (noncompetitive), pyruvate, NADPH (noncompetitive), phosphoenolpyruvate, ATP (noncompetitive), ADP (noncompetitive); located in cytosol
   enzyme: phosphotransacetylase, gene not recorded; cofactors: K+; inhibited by phosphate, Na+, sulfate, arsenate
   enzyme: phosphate acetyltransferase [Mycoplasma pneumoniae], encoded by pta (MPN_428); located in cytosol
   enzyme: phosphotransacetylase, gene not recorded
   enzyme: phosphate acetyltransferase [Paracoccus denitrificans], encoded by pta (P39197)
   enzyme: phosphate acetyltransferase, gene not recorded
   enzyme: phosphate acetyltransferase [Roseovarius nubinhibens], encoded by pta (A3SR26)
   enzyme: phosphate acetyltransferase [Escherichia coli], encoded by eutD (b2458); activated by pyruvate; located in cytosol
   enzyme: phosphate acetyltransferase [Chlamydomonas reinhardtii], encoded by PAT2 (A8IZZ9); located in chloroplast
   enzyme: phosphate acetyltransferase [Thermotoga maritima], encoded by pta (TM_1130); activated by Mg2+, ammonium chloride; inhibited by ammonium sulfate; located in cytosol
   enzyme: phosphate acetyltransferase [Salmonella enterica], encoded by pduL (STM2047)
   enzyme: phosphate acetyltransferase [Clostridium kluyveri], encoded by pta (A5N801)
   enzyme: phosphate acetyltransferase [Methanosarcina thermophila], encoded by pta; located in plasma membrane
3. ADP + acetyl phosphate <=> ATP + acetate (EC 2.7.2.15, 2.7.2.1)
   enzyme: acetate kinase [Salmonella enterica], encoded by eutP (STM2469), eutQ (STM2468)
   enzyme: acetate kinase, gene not recorded
   enzyme: acetate kinase [[Clostridium] sticklandii], encoded by ackA (E3PRH0)
   enzyme: acetate kinase [Escherichia coli], encoded by purT (b1849); located in cytosol
   enzyme: acetate kinase [Thermotoga maritima], encoded by ackA (TM_0274); cofactors: Mn2+; located in cytosol
   enzyme: acetate kinase [Clostridium acetobutylicum], encoded by ackA (CA_C1743); cofactors: Mn2+; inhibited by p-hydroxymercuribenzoate, Hg2+
   enzyme: acetate kinase, gene not recorded (protein Ack); cofactors: Mg2+; inhibited by phenylglyoxal, diethylpyrocarbonate
   enzyme: acetate kinase, gene not recorded; activated by Mg2+ (allosteric)
   enzyme: acetate kinase [Escherichia coli], encoded by ackA (b2296); cofactors: Mg2+; inhibited by p-chloromercuribenzoate; located in cytosol
   enzyme: acetate kinase [Chlamydomonas reinhardtii], encoded by ACK1 (A8J000); located in chloroplast
   enzyme: acetate kinase [Clostridium kluyveri], encoded by ackA (CKL_1391)
   enzyme: acetate kinase [Mycoplasma pneumoniae], encoded by ackA (MPN_533); located in cytosol
   enzyme: acetate kinase [Methanosarcina thermophila], encoded by ack
4. pyruvate + NADH + H+ <=> (S)-lactate + NAD+ (EC 1.1.1.27)
   enzyme: L-lactate dehydrogenase [Bifidobacterium longum], encoded by ldh2 (BLLJ_1290); activated by β-D-fructose 1,6-bisphosphate (allosteric)
   enzyme: lactate dehydrogenase [Rattus norvegicus], encoded by Ldha (P04642)
   enzyme: L-lactate dehydrogenase, gene not recorded; activated by glycerol 2-phosphate, 3-phospho-D-glycerate; inhibited by ADP, UTP, NAD+, GTP, oxalate, ATP, phosphoenolpyruvate
   enzyme: L-lactate dehydrogenase [Mycoplasma pneumoniae], encoded by ldh (MPN_674)
   enzyme: L-lactate dehydrogenase [Streptococcus mutans], encoded by ldh (SMU_1115); activated by β-D-fructose 1,6-bisphosphate (allosteric); inhibited by oxamate (competitive)
   enzyme: L-lactate dehydrogenase [Lactobacillus casei], encoded by ldh (P00343); cofactors: NAD+; activated by β-D-fructose 1,6-bisphosphate (allosteric); inhibited by ADP, D-gluconate 6-phosphate, glycerone phosphate, ATP
   enzyme: L-lactate dehydrogenase, gene not recorded (protein Ldh); activated by β-D-fructose 1,6-bisphosphate; inhibited by Mn2+, Co2+, Zn2+, Cd2+
   enzyme: L-lactate dehydrogenase [Thermotoga maritima], encoded by ldh

Genes (26): pdhB, pdhA, pdhC, pdhD, DLD, AF123459, DLAT, PDHA1, PDHB, PDHX, lpd, aceE, aceF, pta, eutD, PAT2, pduL, eutP, ackA, purT, ACK1, eutQ, ack, ldh2, Ldha, ldh

Pathway name: pyruvate fermentation to acetate and (S)-lactate I

Identifier: P41-PWY
Synonyms: pyruvate metabolism; pyruvic acid fermentation to acetic acid and lactic acid II
Pathway class: Pyruvate Fermentation to Acetate; Pyruvate Fermentation to Lactate
Sub-pathways: acetate and ATP formation from acetyl-CoA I; pyruvate fermentation to acetate II
Expected taxonomic range: Bacteria
Key reactions: phosphate acetyltransferase
